MNXR166024: [beta-adrenergic-receptor] kinase

Reaction: [beta-adrenergic receptor] + ATP = [beta-adrenergic receptor]-phosphate + ADP
Not balanced or not checked.
EC numbers: 2.7.11.15 ([beta-adrenergic-receptor] kinase)

The same reaction in each source database:
- Rhea 19429: [beta-adrenergic receptor] + ATP = [beta-adrenergic receptor]-phosphate + ADP + H(+)
